Automatic matches of the figure's words to Homo sapiens gene names (unchecked): APC, BMP6, BRCA1, CDKN2A

Caption: Pathway analysis of the hypermethylated genes in lymph node metastasis including their biological processes and association to breast carcinogenesis and neoplasm metastasis.
Paper: Methylation signature of lymph node metastases in breast cancer patients. Zeinab Barekati, et al. BMC Cancer. 2012;12:244-244. PMC3437205, F3
Pathway figure: Pathway analysis of the hypermethylated genes in lymph node metastasis including their biological processes and association to breast carcinogenesis and neoplasm metastasis
